EC 4.2.1.47: GDP-mannose 4,6-dehydratase

Reaction catalysed:
- GDP-alpha-D-mannose = GDP-4-dehydro-alpha-D-rhamnose + H2O
Other names: GDP-D-mannose 4,6-dehydratase; GDP-D-mannose dehydratase; guanosine 5'-diphosphate-D-mannose oxidoreductase; guanosine diphosphomannose 4,6-dehydratase; guanosine diphosphomannose oxidoreductase
Comments:
- Forms the first step in the biosynthesis of GDP-alpha-D-rhamnose and GDP-alpha-L-fucose.
- In Aneurinibacillus thermoaerophilus L420-91T, this enzyme acts as a bifunctional enzyme, catalyzing the above reaction as well as the reaction catalyzed by EC 1.1.1.281.
Class: Lyases (EC 4.-.-.-) > Carbon-oxygen lyases (EC 4.2.-.-) > Hydro-lyases (EC 4.2.1.-)
Rhea reactions: GDP-alpha-D-mannose = GDP-4-dehydro-alpha-D-rhamnose + H2O (RHEA:23820)
Cofactors recorded on its proteins: NADP(+) (22)
Pathways recorded on its proteins:
- Nucleotide-sugar biosynthesis; GDP-L-fucose biosynthesis via de novo pathway; GDP-L-fucose from GDP-alpha-D-mannose (19)
- Bacterial outer membrane biogenesis; LPS O-antigen biosynthesis (2)
- Exopolysaccharide biosynthesis; colanic acid biosynthesis (1)
- Bacterial outer membrane biogenesis; lipopolysaccharide biosynthesis (1)
- Antibiotic biosynthesis (1)

Swiss-Prot proteins (22 in 20 organisms):
- Aggregatibacter actinomycetemcomitans (Actinobacillus actinomycetemcomitans) (Haemophilus actinomycetemcomitans): gmd (Q9JRN5)
- Arabidopsis thaliana (Mouse-ear cress): GMD1 (Q9SNY3), MUR1 (P93031)
- Caenorhabditis briggsae: bre-1 (A8Y0L5)
- Caenorhabditis elegans: bre-1 (Q18801), gmd-2 (O45583)
- Cricetulus griseus (Chinese hamster) (Cricetulus barabensis griseus): GMDS (Q8K3X3)
- Dictyostelium discoideum (Social amoeba): gmd (Q1ZXF7)
- Drosophila melanogaster (Fruit fly): Gmd (Q9VMW9)
- Escherichia coli (strain K12): gmd (P0AC88)
- Escherichia coli O157:H7: gmd (P0AC90)
- Escherichia coli O6:H1 (strain CFT073 / ATCC 700928 / UPEC): gmd (P0AC89)
- Homo sapiens (Human): GMDS (O60547)
- Mus musculus (Mouse): Gmds (Q8K0C9)
- Pseudomonas aeruginosa (strain ATCC 15692 / DSM 22644 / CIP 104116 / JCM 14847 / LMG 12228 / 1C / PRS 101 / PAO1): gmd (Q51366)
- Shigella flexneri: gmd (P0AC91)
- Sinorhizobium fredii (strain HH103): gmd (O85713)
- Sinorhizobium fredii (strain NBRC 101917 / NGR234): gmd (P55354)
- Sordaria araneosa (Pleurage araneosa): sdnI (A0A1B4XBH2)
- Vibrio cholerae: gmd (Q56598)
- Vibrio cholerae serotype O1 (strain ATCC 39315 / El Tor Inaba N16961): gmd (Q06952)
- Yersinia enterocolitica serotype O:8 / biotype 1B (strain NCTC 13174 / 8081): gmd (Q56872)
